ModelSEED biochemistry: compounds

Scabraside (cpd17907): formula C40H44O20, charge 0; SMILES C=C[C@H]1[C@H](O[C@@H]2O[C@H](COC(C)=O)[C@@H](OC(=O)c3cccc(O[C@@H]4O[C@H](CO)[C@@H](O)[C@H](O)[C@H]4O)c3O)[C@H](OC(C)=O)[C@H]2OC(=O)c2ccccc2)OC=C2C(=O)OCC[C@H]21; InChIKey SABFJVXXJPRXKP-CFWZQYDDSA-N; KEGG C17918
Rindoside (cpd17908): formula C35H42O21, charge 0; SMILES C=C[C@H]1[C@H](O[C@@H]2O[C@H](COC(C)=O)[C@@H](OC(=O)c3cccc(O[C@@H]4O[C@H](CO)[C@@H](O)[C@H](O)[C@H]4O)c3O)[C@H](OC(C)=O)[C@H]2OC(C)=O)OC=C2C(=O)OCC[C@]21O; InChIKey XINNQYBYFFJBAM-OBOKACSWSA-N; KEGG C17919
Dihydroabietic acid (cpd17909): formula C20H31O2, charge -1; SMILES CC(C)[C@H]1C=C2CC[C@@H]3[C@](C)(CCC[C@@]3(C)C(=O)[O-])[C@H]2CC1; InChIKey BTAURFWABMSODR-NZODBCNPSA-M; KEGG C17920
Scopoloside I (cpd17910): formula C45H72O20, charge 0; SMILES CC1COC2(OC3C(O)C4C5CC=C6CC(OC7OC(CO)C(OC8OC(CO)C(O)C(O)C8OC8OC(CO)C(O)C(O)C8O)C(O)C7O)CCC6(C)C5CCC4(C)C3C2C)C(O)C1; InChIKey RZEWGZBESSWCSV-UHFFFAOYSA-N; KEGG C17921
Scopoloside II (cpd17911): formula C39H62O15, charge 0; SMILES CC1COC2(OC3C(O)C4C5CC=C6CC(OC7OC(CO)C(OC8OC(CO)C(O)C(O)C8O)C(O)C7O)CCC6(C)C5CCC4(C)C3C2C)C(O)C1; InChIKey JIVFLIFXUQEQBB-UHFFFAOYSA-N; KEGG C17922
2-Pyridinemethanamine (cpd17912): formula C6H9N2, charge 1; SMILES [NH3+]Cc1ccccn1; InChIKey WOXFMYVTSLAQMO-UHFFFAOYSA-O; KEGG C17926
Thiazolylethylamine (cpd17913): formula C5H9N2S, charge 1; SMILES [NH3+]CCc1nccs1; InChIKey TWZOYAWHWDRMEZ-UHFFFAOYSA-O; synonyms 2-(2-Aminoethyl)thiazole; KEGG C17927
2-Methylhistamine (cpd17914): formula C6H12N3, charge 1; SMILES Cc1nc(CC[NH3+])c[nH]1; InChIKey XDKYTXBAVJELDQ-UHFFFAOYSA-O; KEGG C17928; MetaCyc CPD-10831
4-Methylhistamine (cpd17915): formula C6H12N3, charge 1; SMILES Cc1[nH]cnc1CC[NH3+]; InChIKey UGYXPZQILZRKJJ-UHFFFAOYSA-O; KEGG C17929; MetaCyc CPD-10830
Dimaprit (cpd17916): formula C6H17N3S, charge 2; SMILES C[NH+](C)CCCSC(N)=[NH2+]; InChIKey OLHQOJYVQUNWPL-UHFFFAOYSA-P; KEGG C17930
Imetit (cpd17917): formula C6H11N4S, charge 1; SMILES NC(=[NH2+])SCCc1c[nH]cn1; InChIKey PEHSVUKQDJULKE-UHFFFAOYSA-O; KEGG C17931
Immepip (cpd17918): formula C9H16N3, charge 1; SMILES c1nc(CC2CC[NH2+]CC2)c[nH]1; InChIKey MCNGUYXRBCIGOV-UHFFFAOYSA-O; KEGG C17932
Thioperamide (cpd17919): formula C15H24N4S, charge 0; SMILES S=C(NC1CCCCC1)N1CCC(c2c[nH]cn2)CC1; InChIKey QKDDJDBFONZGBW-UHFFFAOYSA-N; KEGG C17933
Clobenpropit (cpd17920): formula C14H18ClN4S, charge 1; SMILES [NH2+]=C(NCc1ccc(Cl)cc1)SCCCc1c[nH]cn1; InChIKey UCAIEVHKDLMIFL-UHFFFAOYSA-O; KEGG C17934
Phaeomelanin (cpd17922): KEGG C17936; reaction: Cysteinyldopa <=> Phaeomelanin (rxn15820)
10-Hydroxycamptothecin (cpd17925): formula C20H16N2O5, charge 0; SMILES CC[C@@]1(O)C(=O)OCc2c1cc1n(c2=O)Cc2cc3cc(O)ccc3nc2-1; InChIKey HAWSQZCWOQZXHI-FQEVSTJZSA-N; KEGG C17939
Rhizocticin B (cpd17926): formula C16H31N6O7P, charge 0; SMILES CC(C)C([NH3+])C(=O)N[C@@H](CCC[NH+]=C(N)N)C(=O)N[C@@H](/C=C\CP(=O)([O-])O)C(=O)[O-]; InChIKey NPKRTHUUAUNSDZ-IQGGEEFSSA-N; KEGG C17940; reaction: Rhizocticin B => Phosphonoacetaldehyde (rxn15838)
Irigenin (cpd17942): formula C18H16O8, charge 0; SMILES COc1cc(-c2coc3cc(O)c(OC)c(O)c3c2=O)cc(O)c1OC; InChIKey TUGWPJJTQNLKCL-UHFFFAOYSA-N; KEGG C17957
Irisflorentin (cpd17943): formula C20H18O8, charge 0; SMILES COc1cc(-c2coc3cc4c(c(OC)c3c2=O)OCO4)cc(OC)c1OC; InChIKey RISXUTCDCPHJFQ-UHFFFAOYSA-N; KEGG C17958
Rhizocticin C (cpd17945): formula C17H33N6O7P, charge 0; SMILES CCC(C)C([NH3+])C(=O)N[C@@H](CCC[NH+]=C(N)N)C(=O)N[C@@H](/C=C\CP(=O)([O-])O)C(=O)[O-]; InChIKey XXASIZMFBGMRJL-DMOKIVMKSA-N; KEGG C17960; reaction: Rhizocticin C => Phosphonoacetaldehyde (rxn15840)
Rhizocticin D (cpd17946): formula C17H33N6O7P, charge 0; SMILES CC(C)CC([NH3+])C(=O)N[C@@H](CCC[NH+]=C(N)N)C(=O)N[C@@H](/C=C\CP(=O)([O-])O)C(=O)[O-]; InChIKey CJJARRUKCLRYDP-HDRVUXPSSA-N; KEGG C17961; reaction: Rhizocticin D => Phosphonoacetaldehyde (rxn15841)
Colchicoside (cpd17948): formula C27H33NO11, charge 0; SMILES COc1c(O[C@@H]2O[C@H](CO)[C@@H](O)[C@H](O)[C@H]2O)cc2c(c1OC)-c1ccc(OC)c(=O)cc1[C@@H](NC(C)=O)CC2; InChIKey UXAFRQPVHYZDED-ZZEDUEFDSA-N; KEGG C17963
Pilocarpidine (cpd17949): formula C10H14N2O2, charge 0; SMILES CC[C@@H]1C(=O)OC[C@@H]1Cc1c[nH]cn1; InChIKey QVRFSYRSSMDRPS-CBAPKCEASA-N; KEGG C17964
trans-Lachnophyllol (cpd17950): formula C10H12O, charge 0; SMILES CCCC#CC#C/C=C/CO; InChIKey UVYOXYJPADNJRE-CMDGGOBGSA-N; KEGG C17965
Shionon (cpd17951): formula C30H50O, charge 0; SMILES CC(C)=CCC[C@]1(C)CC[C@]2(C)[C@H]3CC[C@@]4(C)[C@@H](CCC(=O)[C@@H]4C)[C@]3(C)CC[C@@]2(C)C1; InChIKey HXPXUNQUXCHJLL-LZQQOHPBSA-N; synonyms (1R,4aS,4bS,6aS,8R,10aR,10bS,12aS)-1,4b,6a,8,10a,12a-hexamethyl-8-(4-methylpent-3-en-1-yl)hexadecahydrochrysen-2(1H)-one; D:A-friedo-18,19-secolup-19-en-3-one; Shionone; shionone; KEGG C17966; MetaCyc CPD-13877; ChEBI 63459; reaction: Squalene 2,3-oxide => Shionon (rxn16744)
Bluensidine (cpd17952): formula C8H17N4O6, charge 1; SMILES NC(=[NH2+])N[C@@H]1[C@@H](O)[C@H](O)[C@@H](O)[C@H](OC(N)=O)[C@H]1O; InChIKey XGJUZTCIMWIGFC-DSMIOISRSA-O; KEGG C17967
Kasugamycin (cpd17953): formula C14H26N3O9, charge 1; SMILES C[C@H]1O[C@H](O[C@H]2[C@H](O)[C@@H](O)[C@@H](O)[C@H](O)[C@@H]2O)[C@@H]([NH3+])C[C@@H]1[NH+]=C(N)C(=O)[O-]; InChIKey PVTHJAPFENJVNC-MHRBZPPQSA-O; KEGG C17968
Minosaminomycin (cpd17954): formula C25H47N8O10, charge 1; SMILES CC(C)C[C@H](NC(=O)N[C@@H](C[C@@H]1C[NH+]=C(N)N1)C(=O)N[C@H]1[C@H](O)[C@@H](O)[C@H](O[C@H]2O[C@H](C)[C@@H]([NH3+])C[C@@H]2N)[C@@H](O)[C@H]1O)C(=O)[O-]; InChIKey UDZJEGDQBWDMOF-NGWVYFPNSA-O; KEGG C17969
Spenolimycin (cpd17955): formula C15H27N2O7, charge 1; SMILES CN[C@H]1[C@@H](O)[C@@H]([NH2+]C)[C@H](O)[C@H]2O[C@@H]3O[C@H](C)C=C(OC)[C@]3(O)O[C@H]12; InChIKey JXUOVTMVWNHOAJ-XLBYJKOOSA-O; KEGG C17970
Fortimicin FU-10 (cpd17956): formula C12H26N2O9, charge 2; SMILES [NH3+][C@H]1[C@@H](O[C@@H]2[C@@H]([NH3+])[C@H](O)[C@@H](O)[C@H](O)[C@H]2O)O[C@H](CO)[C@@H](O)[C@@H]1O; InChIKey RQEREARTKFHKFJ-DOPHCPJZSA-P; KEGG C17971
Fortimicin AO (cpd17957): formula C13H30N3O8, charge 3; SMILES C[NH2+][C@H]1[C@H](O)[C@@H](O)[C@H]([NH3+])[C@@H](O[C@H]2O[C@H](CO)[C@@H](O)[C@H](O)[C@H]2[NH3+])[C@@H]1O; InChIKey KWFHTRCEUOZBDZ-IXMAVWSQSA-Q; KEGG C17972
Fortimicin KK1 (cpd17959): formula C14H34N4O7, charge 4; SMILES C[NH2+][C@H]1[C@H](O)[C@@H](O)[C@H]([NH3+])[C@@H](O[C@H]2O[C@H]([C@H](C)[NH3+])[C@@H](O)[C@H](O)[C@H]2[NH3+])[C@@H]1O; InChIKey WVUDHRISQRHHPW-NHJHCJIZSA-R; KEGG C17974
Fortimicin AP (cpd17960): formula C14H34N4O5, charge 4; SMILES C[NH2+][C@H]1[C@H](O)[C@@H](O)[C@H]([NH3+])[C@@H](O[C@H]2O[C@H]([C@H](C)[NH3+])CC[C@H]2[NH3+])[C@@H]1O; InChIKey KBIFQFMZFNTDKE-DHPLRXPASA-R; KEGG C17975
Fortimicin KH (cpd17961): formula C15H36N4O5, charge 4; SMILES C[NH2+][C@@H]1[C@@H](O)[C@H](O[C@H]2O[C@H]([C@H](C)[NH3+])CC[C@H]2[NH3+])[C@@H]([NH3+])[C@H](O)[C@H]1OC; InChIKey WFMQYKIRAVMXSU-QXCYNEMBSA-R; KEGG C17976
Fortimicin KR (cpd17962): formula C15H36N4O5, charge 4; SMILES C[NH2+][C@@H]1[C@@H](O)[C@H](O[C@H]2O[C@H]([C@H](C)[NH3+])CC[C@H]2[NH3+])[C@@H]([NH3+])[C@H](O)[C@@H]1OC; InChIKey WFMQYKIRAVMXSU-GBKVUIFDSA-R; KEGG C17977
1-epi-Fortimicin B (cpd17963): formula C15H36N4O5, charge 4; SMILES C[NH2+][C@H]1[C@@H](O)[C@H](O[C@H]2O[C@H]([C@H](C)[NH3+])CC[C@H]2[NH3+])[C@H]([NH3+])[C@H](O)[C@@H]1OC; InChIKey WFMQYKIRAVMXSU-ZUHZVTTJSA-R; KEGG C17978
SF-2052 (cpd17964): formula C18H40N6O6, charge 4; SMILES CO[C@H]1[C@@H](O)[C@H]([NH3+])[C@@H](O[C@H]2O[C@H]([C@H](C)[NH3+])CC[C@H]2[NH3+])[C@H](O)[C@@H]1N(C)C(=O)C[NH+]=CN; InChIKey VFBPKQSATYZKRX-WKEGKRRDSA-R; synonyms Dactimicin; Formimidoyl-fortimicin A; KEGG C17979
1-Epidactimicin (cpd17965): formula C18H40N6O6, charge 4; SMILES CO[C@H]1[C@@H](O)[C@@H]([NH3+])[C@@H](O[C@H]2O[C@H]([C@H](C)[NH3+])CC[C@H]2[NH3+])[C@H](O)[C@@H]1N(C)C(=O)C[NH+]=CN; InChIKey VFBPKQSATYZKRX-AMFQOMFUSA-R; KEGG C17980
Istamycin FU-10 (cpd17966): formula C12H26N2O8, charge 2; SMILES [NH3+][C@H]1[C@@H](O[C@H]2[C@H](O)[C@@H](O)[C@H](O)C[C@@H]2[NH3+])O[C@H](CO)[C@@H](O)[C@@H]1O; InChIKey NMTZMCPTENZRBY-KXJULSOVSA-P; KEGG C17981
Istamycin AO (cpd17967): formula C13H30N3O7, charge 3; SMILES C[NH2+][C@@H]1[C@@H](O)[C@H](O[C@H]2O[C@H](CO)[C@@H](O)[C@H](O)[C@H]2[NH3+])[C@@H]([NH3+])C[C@H]1O; InChIKey SHVSVMWFARPGSO-NVLSRCHWSA-Q; KEGG C17982
Istamycin KL1 (cpd17968): formula C13H32N4O6, charge 4; SMILES C[NH2+][C@@H]1[C@@H](O)[C@H](O[C@H]2O[C@H](C[NH3+])[C@@H](O)[C@H](O)[C@H]2[NH3+])[C@@H]([NH3+])C[C@H]1O; InChIKey QOLRPJXGRXMWJL-NVLSRCHWSA-R; KEGG C17983
Istamycin AP (cpd17969): formula C13H32N4O4, charge 4; SMILES C[NH2+][C@@H]1[C@@H](O)[C@H](O[C@H]2O[C@H](C[NH3+])CC[C@H]2[NH3+])[C@@H]([NH3+])C[C@H]1O; InChIKey CPVYVUXPFHPEFB-LJKYVLQWSA-R; KEGG C17984
Istamycin Y0 (cpd17970): formula C14H34N4O4, charge 4; SMILES C[NH2+][C@@H]1[C@@H](O)[C@H](O[C@H]2O[C@H](C[NH3+])CC[C@H]2[NH3+])[C@@H]([NH3+])C[C@H]1OC; InChIKey LVWCJJGPEHPHJN-MNMRKGMHSA-R; KEGG C17985
Istamycin X0 (cpd17971): formula C14H34N4O4, charge 4; SMILES C[NH2+][C@@H]1[C@@H](O)[C@H](O[C@H]2O[C@H](C[NH3+])CC[C@H]2[NH3+])[C@@H]([NH3+])C[C@@H]1OC; InChIKey LVWCJJGPEHPHJN-OFIDPPGASA-R; synonyms Sannamycin G; KEGG C17986
Istamycin A1 (cpd17972): formula C18H38N5O6, charge 3; SMILES C[NH2+]C[C@@H]1CC[C@@H]([NH3+])[C@@H](O[C@H]2[C@H](O)[C@H](N(C)C(=O)CNC=O)[C@@H](OC)C[C@@H]2[NH3+])O1; InChIKey IHPJPQIRNONWGH-GTSDWETFSA-Q; KEGG C17987
Istamycin A2 (cpd17973): formula C18H39N6O6, charge 3; SMILES C[NH2+]C[C@@H]1CC[C@@H]([NH3+])[C@@H](O[C@H]2[C@H](O)[C@H](N(C)C(=O)CNC(N)=O)[C@@H](OC)C[C@@H]2[NH3+])O1; InChIKey BBWHQSZBCQYJHR-JWYRXTSNSA-Q; KEGG C17988
Istamycin A3 (cpd17974): formula C18H40N6O5, charge 4; SMILES C[NH2+]C[C@@H]1CC[C@@H]([NH3+])[C@@H](O[C@H]2[C@H](O)[C@H](N(C)C(=O)C[NH+]=CN)[C@@H](OC)C[C@@H]2[NH3+])O1; InChIKey FBYTVIISAJWXNX-GTSDWETFSA-R; KEGG C17989
Istamycin B0 (cpd17975): formula C15H36N4O4, charge 4; SMILES C[NH2+]C[C@@H]1CC[C@@H]([NH3+])[C@@H](O[C@H]2[C@H](O)[C@H]([NH2+]C)[C@@H](OC)C[C@H]2[NH3+])O1; InChIKey GKYYNFPFPFRFFN-FWCUKHODSA-R; KEGG C17990
Istamycin B (cpd17976): formula C17H39N5O5, charge 4; SMILES C[NH2+]C[C@@H]1CC[C@@H]([NH3+])[C@@H](O[C@H]2[C@H](O)[C@H](N(C)C(=O)C[NH3+])[C@@H](OC)C[C@H]2[NH3+])O1; InChIKey NEFDRWXEVITQMN-MKRRRRENSA-R; KEGG C17991
Istamycin B1 (cpd17977): formula C18H38N5O6, charge 3; SMILES C[NH2+]C[C@@H]1CC[C@@H]([NH3+])[C@@H](O[C@H]2[C@H](O)[C@H](N(C)C(=O)CNC=O)[C@@H](OC)C[C@H]2[NH3+])O1; InChIKey IHPJPQIRNONWGH-WLWVOYFZSA-Q; KEGG C17992
Istamycin B3 (cpd17978): formula C18H40N6O5, charge 4; SMILES C[NH2+]C[C@@H]1CC[C@@H]([NH3+])[C@@H](O[C@H]2[C@H](O)[C@H](N(C)C(=O)C[NH+]=CN)[C@@H](OC)C[C@H]2[NH3+])O1; InChIKey FBYTVIISAJWXNX-WLWVOYFZSA-R; KEGG C17993
Istamycin C0 (cpd17979): formula C16H38N4O4, charge 4; SMILES CC[NH2+]C[C@@H]1CC[C@@H]([NH3+])[C@@H](O[C@H]2[C@H](O)[C@H]([NH2+]C)[C@@H](OC)C[C@@H]2[NH3+])O1; InChIKey MBIKACINXASGTE-PFCCBWJBSA-R; KEGG C17994
Istamycin C (cpd17980): formula C18H41N5O5, charge 4; SMILES CC[NH2+]C[C@@H]1CC[C@@H]([NH3+])[C@@H](O[C@H]2[C@H](O)[C@H](N(C)C(=O)C[NH3+])[C@@H](OC)C[C@@H]2[NH3+])O1; InChIKey XKGUGTMUSMUVIP-GTSDWETFSA-R; KEGG C17995
Istamycin C1 (cpd17981): formula C19H40N5O6, charge 3; SMILES CC[NH2+]C[C@@H]1CC[C@@H]([NH3+])[C@@H](O[C@H]2[C@H](O)[C@H](N(C)C(=O)CNC=O)[C@@H](OC)C[C@@H]2[NH3+])O1; InChIKey HEQBQGYOPQNTBN-XIDLQPTCSA-Q; KEGG C17996
Oxyapramycin (cpd17982): formula C21H46N5O12, charge 5; SMILES C[NH2+][C@@H]1[C@@H](O[C@H]2O[C@H](CO)[C@@H]([NH3+])[C@H](O)[C@H]2O)O[C@H]2[C@H](O)[C@@H]([NH3+])[C@@H](O[C@H]3[C@H](O)[C@@H](O)[C@H]([NH3+])C[C@@H]3[NH3+])O[C@@H]2[C@@H]1O; InChIKey VDGAVKNERSZOPW-UZVIDTGHSA-S; KEGG C17997
KA-5685 (cpd17983): formula C21H44N4O12, charge 4; SMILES C[NH2+][C@@H]1[C@@H](O[C@H]2O[C@H](CO)[C@@H](O)[C@H](O)[C@H]2O)O[C@H]2C[C@@H]([NH3+])[C@@H](O[C@H]3[C@H](O)[C@@H](O)[C@H]([NH3+])C[C@@H]3[NH3+])O[C@@H]2[C@@H]1O; InChIKey WKKBQRRWYZAXFF-VJCYLLSFSA-R; synonyms 4''-Deamino-4''-hydroxyapramycin; Saccharocin; KEGG C17998